# alpha-(1->2) branching sucrase
EC 2.4.1.373
Class: Transferases > Glycosyltransferases > Hexosyltransferases
Systematic name: sucrose:(1->6)-alpha-D-glucan 2-alpha-D-glucosyl-transferase

[Reaction]
  sucrose + a (1->6)-alpha-D-glucan = D-fructose + a (1->6)-alpha-D-glucan containing a (1->2)-alpha-D-glucose branch

[Reactions in KEGG]
  Sucrose + Dextran <=> D-Fructose + (1->6)-alpha-D-Glucan containing a (1->2)-alpha-D-glucose branch (R12528)

[Substrates]
  sucrose; (1->6)-alpha-D-glucan

[Products]
  D-fructose; (1->6)-alpha-D-glucan containing a (1->2)-alpha-D-glucose branch

[Comment]
  The glucansucrases transfer a D-glucosyl residue from sucrose to a glucan chain. They are classified based on the linkage by which they attach the transferred residue. In some cases, in which the enzyme forms more than one linkage type, classification relies on the relative proportion of the linkages that are generated. This enzyme introduces alpha(1->2) branches into (1->6)-alpha-D-glucans.

[Orthologs]
  alpha-(1->2) branching sucrase (K23981)

[History]
  EC 2.4.1.373 created 2019

[References]
  Fabre E et al. Role of the two catalytic domains of DSR-E dextransucrase and their involvement in the formation of highly alpha-1,2 branched dextran. J Bacteriol 187:296-303 (2005) PMID:15601714
  Brison Y et al. Branching pattern of gluco-oligosaccharides and 1.5kDa dextran grafted by the alpha-1,2 branching sucrase GBD-CD2. Carbohydr Polym 94:567-76 (2013) PMID:23544576
  Passerini D et al. Inventory of the GH70 enzymes encoded by Leuconostoc citreum NRRL B-1299 - identification of three novel alpha-transglucosylases. FEBS J 282:2115-30 (2015) PMID:25756290
